DTTP biosynthesis in Baumannia cicadellinicola subsp. Homalodisca coagulata

Class: Pyrimidine metabolism

Member: Thymidylate synthase, gene thyA (BCI_0544), UniProt Q1LSU0, EC 2.1.1.45
  dUMP + (6R)-5,10-methylene-5,6,7,8-tetrahydrofolate = 7,8-dihydrofolate + dTMP [RHEA:12104]
  Location: Cytoplasm
  Function: Catalyzes the reductive methylation of 2'-deoxyuridine-5'-monophosphate (dUMP) to 2'-deoxythymidine-5'-monophosphate (dTMP) while utilizing 5,10-methylenetetrahydrofolate (mTHF) as the methyl donor and reductant in the reaction, yielding dihydrofolate (DHF) as a by-product. This enzymatic reaction provides an intracellular de novo source of dTMP, an essential precursor for DNA biosynthesis.
  Evidence for the pathway: by sequence model
